Syt1 (MGI:MGI:99667)
GO-CAM causal activity model. Organism: Mus musculus.

Annotated activities:
- Syt1 has calcium ion binding [direct assay: PMID 15197251]
- Syt1 has calcium ion sensor activity [direct assay: PMID 21521611]
- Syt1 has calcium-dependent phospholipid binding [author statement supported by traceable reference: PMID 12801916]
- Syt1 has low-density lipoprotein particle receptor binding [sequence orthology: PMID 15082773]
- Syt1 acts causally upstream of or within neurotransmitter secretion [direct assay: PMID 15197251]
- Syt1 acts causally upstream of or within spontaneous neurotransmitter secretion [mutant phenotype: PMID 21521611]
- Syt1 acts causally upstream of or within calcium ion-regulated exocytosis of neurotransmitter [mutant phenotype: PMID 21521611]
- Syt1 acts causally upstream of or within synaptic vesicle exocytosis (occurs in hippocampus; occurs in CNS neuron (sensu Vertebrata)) [mutant phenotype: PMID 21040848]
- Syt1 acts causally upstream of or within synchronous neurotransmitter secretion [mutant phenotype: PMID 21521611]
- Syt1 has protein binding; input Ngb [physical interaction: PMID 22079573]
- Syt1 has protein binding; input Wnk1 [physical interaction: PMID 15350218]
- Syt1 has protein binding; input Ston2 [physical interaction: PMID 14726597]
Other statements:
- Syt1 (located in Golgi apparatus) [direct assay: PMID 14622145]
- Syt1 (located in cytoplasm) [sequence orthology: GO_REF:0000008]
- Syt1 (located in dense core granule) [sequence orthology: GO_REF:0000008]
- Syt1 (located in neuron projection) [direct assay: PMID 15197251]
- Syt1 (located in presynaptic membrane) [direct assay: PMID 15197251]
- Syt1 (located in secretory granule) [direct assay: PMID 12145198]
- Syt1 (located in synaptic vesicle (part of brain)) [direct assay: PMID 16407767]
- Syt1 (located in synaptic vesicle membrane) [direct assay: PMID 15071120]
- Syt1 (located in synaptic vesicle) [direct assay: PMID 17360631]